Navigating the Molecular Signaling: Deciphering Cancer Stem Cell Self-Renewal Pathways
Navigating the Molecular Signaling: Deciphering Cancer Stem Cell Self-Renewal Pathways. Seyed Nasser Hoseinian, et al. Int J Mol Cell Med. 2025;14(2). PMC12321308, F3

Cross-talk Between CSCs Self-Renewal Pathways

Text mining of the figure suggests these Homo sapiens genes: PTEN, SMO, CTNNB1, KIF7, SUFU, PDK1
